Curated chemical-gene interactions, Comparative Toxicogenomics Database
Organism: Bos taurus

The compound results in decreased activity of protein:
- PTGS2 (PMID 21807015)

Compound: Eugenol (MeSH D005054)
